Curated chemical-gene interactions, Comparative Toxicogenomics Database
Organism: Hydra vulgaris

The compound results in decreased expression of mRNA:
- CAT (PMID 22521743)

Compound: Copper Sulfate (MeSH D019327)
